A KEGG ortholog group

## Diseases
* Deafness, autosomal recessive (H00605)

## Functional classification
* KEGG Orthology (KO) > Brite Hierarchies > Protein families: signaling and cellular processes > Cytoskeleton proteins
* Cytoskeleton proteins > Eukaryotic cytoskeleton proteins > Actin filaments / Microfilaments > Actin-binding proteins > Others

This ortholog is TRIO and F-actin-binding protein.
KEGG ortholog K23751
Symbol: TRIOBP

## Genes in model organisms
* Homo sapiens (human): TRIOBP
* Mus musculus (house mouse): Triobp
* Rattus norvegicus (rat): Triobp
* Danio rerio (zebrafish): triobpa, triobpb

## References
* Seipel K et al. Tara, a novel F-actin binding protein, associates with the Trio guanine nucleotide exchange factor and regulates actin cytoskeletal organization. J Cell Sci 114:389-99 (2001)
